A compound

Properties:
* Formula: C16H26O4
* Exact mass: 282.1831
* Mol weight: 282.37

Reactions:
* this compound + NADP+ <=> 5-Dehydrofumagillol + NADPH + H+ (R13106, EC 1.1.1.437)
* this compound + Dodecapentaenoyl-[acyl-carrier protein] <=> Prefumagillin + Acyl-carrier protein (R13146)

Pathways:
* Biosynthesis of various antibiotics (map00998)
* Metabolic pathways (map01100)
* Biosynthesis of secondary metabolites (map01110)

Modules:
* Fumagillin biosynthesis, farnesyl-PP => fumagillin (M00969)

The compound described above: Fumagillol
KEGG compound C22618
Also called: (3R,4S,5S,6R)-5-Methoxy-4-[(2R,3R)-2-methyl-3-(3-methylbut-2-en-1-yl)oxiran-2-yl]-1-oxaspiro[2.5]octan-6-ol

Cross-references:
* CAS: 108102-51-8
* PubChem: 497619977
